TSC22D4: innate immunity interactions
Curated in InnateDB. Organism: Homo sapiens.

- AES interacts with TSC22D4 (physical association). two hybrid, PMID 25416956
- SMAD3 interacts with TSC22D4 (physical association). coimmunoprecipitation, epithelial cell, embryonic kidney cell line, PMID 21988832; affinity chromatography technology, PMID 21988832
- TSC22D4 interacts with ZMYND10 (physical association). pull down, T cell, embryonic kidney cell line, PMID 16189514; affinity chromatography technology, PMID 16189514